# babo
Organism: Drosophila melanogaster
Protein name: Receptor protein serine/threonine kinase babo

Ligands in cell-cell communication lists:
Actbeta (Inhibin beta chain): listed by FlyPhoneDB, FlyPhoneDB2; TGF beta signaling pathway; high rank; annotation
daw (Protein dawdle): listed by FlyPhoneDB, FlyPhoneDB2; TGF beta signaling pathway; high rank; annotation
dpp (Protein decapentaplegic): listed by FlyPhoneDB, FlyPhoneDB2; TGF beta signaling pathway; high rank; annotation
gbb (Protein 60A): listed by FlyPhoneDB, FlyPhoneDB2; TGF beta signaling pathway; high rank; annotation
mav: listed by FlyPhoneDB, FlyPhoneDB2; TGF beta signaling pathway; high rank; annotation
myo: listed by FlyPhoneDB, FlyPhoneDB2; TGF beta signaling pathway; high rank; annotation
BomS2 (Bomanin Short 2): listed by FlyPhoneDB2; other; low rank; prediction
BomS3 (Bomanin Short 3): listed by FlyPhoneDB2; other; low rank; prediction
BthD (Selenoprotein BthD): listed by FlyPhoneDB2; other; low rank; prediction
CG9849 (PRADC1-like protein): listed by FlyPhoneDB2; other; low rank; prediction
Drs (Drosomycin): listed by FlyPhoneDB2; other; low rank; prediction
GIIIspla2: listed by FlyPhoneDB2; other; low rank; prediction
Ilp1 (Insulin-like peptide 1): listed by FlyPhoneDB2; other; moderate rank; prediction
Ilp2 (Insulin-like peptide 2): listed by FlyPhoneDB2; other; moderate rank; prediction
Ilp4 (Insulin-like peptide 4): listed by FlyPhoneDB2; other; low rank; prediction
Ilp5 (Insulin-like peptide 5): listed by FlyPhoneDB2; other; moderate rank; prediction
Ilp7 (Insulin-like peptide 7): listed by FlyPhoneDB2; other; low rank; prediction
Npc2a (NPC intracellular cholesterol transporter 2 homolog a): listed by FlyPhoneDB2; other; low rank; prediction
TotA (Protein Turandot A): listed by FlyPhoneDB2; other; low rank; prediction
TotC (Protein Turandot C): listed by FlyPhoneDB2; other; low rank; prediction
Vm32E (Vitelline membrane protein Vm32E): listed by FlyPhoneDB2; other; low rank; prediction
lectin-37Db (C-type lectin 37Db): listed by FlyPhoneDB2; other; low rank; prediction